Escherichia coli K-12 MG1655: enzymatic reactions outside pathways, EC 1.8

Source: EcoCyc

Reactions:
- thiol:disulfide oxidoreductase DsbA + ubiquinone-8 => thiol:disulfide oxidoreductase - DsbAoxidized + ubiquinol-8 (EC 1.8.5; RXN-19988; location: inner membrane (sensu Gram-negative Bacteria))
   enzyme: protein thiol:ubiquinone oxidoreductase DsbB, encoded by dsbB (b1185); evidence: experimental, PMID 10428033, 9342327. Note: This reaction represents the overall reaction catalysed by DsbB which uses the oxidizing power of membrane quinones to mediate the reoxidation of the disulfide carrier protein DsbA. The overall reaction consists of two sub-reactions: DsbAreduced + DsbBoxidized → DsbAoxidized + DsbBreduced (depicted here), and, DsbBreduced + quinone → DsbBoxidized + quinol (depicted here and here)
- thiol:disulfide oxidoreductase DsbA + menaquinone-8 => thiol:disulfide oxidoreductase - DsbAoxidized + menaquinol-8 (EC 1.8.5; RXN-19998; location: inner membrane (sensu Gram-negative Bacteria))
   enzyme: protein thiol:menaquinone oxidoreductase DsbB, encoded by dsbB (b1185); evidence: experimental, PMID 15347648, 9342327
- a [disulfide-bond carrier protein] with reduced L-cysteine residues + an electron-transfer-related quinone => a [disulfide-bond carrier protein] carrying a disulfide bond + an electron-transfer-related quinol (EC 1.8.5.9; RXN-19950)
   enzyme: protein disulfide oxidase (quinone), encoded by dsbB (b1185); evidence: experimental, PMID 15347648, 9342327
- L-methionine-(S)-S-oxide + a reduced thioredoxin => L-methionine + an oxidized thioredoxin + H2O (EC 1.8.4.13; 1.8.4.13-RXN)
   enzyme: methionine sulfoxide reductase, encoded by msrA (b4219); Km reduced thioredoxin 1 6 µM, reduced thioredoxin 2 37 µM, L-methionine-(S)-S-oxide 170 µM, a reduced thioredoxin 10 µM; kcat reduced thioredoxin 1 3.1 /s, reduced thioredoxin 2 2.7 /s, L-methionine-(S)-S-oxide 0.333333 /s, a reduced thioredoxin 3.7 /s; evidence: experimental, PMID 10964927, 11604533, 11677230, 21570393
   enzyme: methionine-S-sulfoxide reductase, encoded by bisC (b3551); cofactors: bis(guanylyl molybdopterin cofactor); Km L-methionine-(S)-S-oxide 17 µM; evidence: experimental, PMID 15601707. Note: Assays were performed with methyl viologen as an artificial electron donor [PMID 15601707]. The physiological electron donor is assumed to be a thioredoxin.
- L-methionine-(R)-S-oxide + a reduced thioredoxin => L-methionine + an oxidized thioredoxin + H2O (EC 1.8.4.14; 1.8.4.14-RXN)
   enzyme: methionine sulfoxide reductase, encoded by msrB (b1778); Km reduced thioredoxin 2 26 µM, reduced thioredoxin 1 7 µM, L-methionine-(R)-S-oxide 6700 µM; kcat reduced thioredoxin 2 0.16 /s, reduced thioredoxin 1 0.14 /s, L-methionine-(R)-S-oxide 0.01 /s; evidence: experimental, PMID 11677230, 16735467, 21570393
   enzyme: methionine-(R)-sulfoxide reductase, encoded by msrC (b1832); Km reduced thioredoxin 1 16 µM, L-methionine-(R)-S-oxide 3900 µM, a reduced thioredoxin 9.8 µM; kcat reduced thioredoxin 2 0.7 /s, reduced thioredoxin 1 6.6 /s, L-methionine-(R)-S-oxide 6.9 /s; evidence: experimental, PMID 17535911, 12504094, 21570393
- a [lipoyl-carrier protein] N6-dihydrolipoyl-L-lysine + NAD+ => a [lipoyl-carrier protein] N6-lipoyl-L-lysine + NADH + H+ (EC 1.8.1.4; 1.8.1.4-RXN)
   enzyme: protein N6-(dihydrolipoyl)lysine:NAD+ oxidoreductase, encoded by lpd (b0116)
- a protein-L-methionine-(S)-S-oxide + a reduced thioredoxin => a [protein]-L-methionine + an oxidized thioredoxin + H2O (EC 1.8.4.11; RXN-8668)
   enzyme: protein-methionine-S-oxide reductase, encoded by msrA (b4219); evidence: experimental, PMID 1386361, 11677230, 15057280. Note: The purification and cloning reported in [PMID 1386361] was performed with E. coli B. The protein sequences of the K-12 and B enzymes are 100% identical.
- a [disulfide-bond carrier protein] carrying a disulfide bond + a protein with reduced sulfide groups => a [disulfide-bond carrier protein] with reduced L-cysteine residues + a protein with oxidized disulfide bonds (EC 1.8.4; DISULFOXRED-RXN; location: periplasmic space (sensu Gram-negative Bacteria), cytosol)
   enzyme: protein disulfide oxidoreductase, encoded by dnaJ (b0015); evidence: experimental, PMID 11732919
- a protein-L-methionine-(R)-S-oxide + a reduced thioredoxin => a [protein]-L-methionine + an oxidized thioredoxin + H2O (EC 1.8.4.12; 1.8.4.12-RXN)
   enzyme: protein-methionine-S-oxide reductase, encoded by msrB (b1778); evidence: experimental, PMID 11677230, 15057280
- GS-methylhydroquinone + glutathione => toluquinol + glutathione disulfide (EC 1.8.5.7; RXN0-7010)
   enzyme: S-glutathionyl-hydroquinone reductase, encoded by yqjG (b3102); Km GS-menadiol 4 µM, GS-hydroxy-p-hydroquinone 35 µM, GS-hydroquinone 390 µM, glutathione 840 µM, GS-methylhydroquinone 70 µM; kcat GS-methylhydroquinone 15 /s; evidence: experimental, PMID 20388120, 22686328, 22955277
- d-biotin d-sulfoxide + a reduced thioredoxin => biotin + an oxidized thioredoxin + H2O (EC 1.8.4; RXN0-6277)
   enzyme: biotin sulfoxide reductase, encoded by bisC (b3551); cofactors: bis(guanylyl molybdopterin cofactor); inhibited by copper sulfate, iodoacetate, sodium arsenite, atabrine, EDTA, Mn2+; evidence: experimental, PMID 4579877, 6460021
- glutathione disulfide + NADPH + H+ => 2 glutathione + NADP+ (EC 1.8.1.7; GLUTATHIONE-REDUCT-NADPH-RXN)
   enzyme: glutathione reductase, encoded by gor (b3500); cofactors: FAD; inhibited by NADPH, glutathione disulfide, p-hydroxymercuribenzoate; Km glutathione disulfide 61 µM, glutathione disulfide 70 µM, NADPH 25 µM, glutathione disulfide 66 µM, NADPH 16 µM; kcat glutathione disulfide 733.3 /s; evidence: experimental, PMID 6393625. Note: The Km values for NADPH, NADH, and glutathione disulfide at pH 7.5 were 16 μM, 377 μM and 66 μM, respectively. The optimum pH was 7.5 with NADPH and 4.5 with NADH as reductant [PMID 6393625].
- an electron-transfer-related quinol + a protein-L-methionine-(S)-S-oxide [out] => an electron-transfer-related quinone + a [protein]-L-methionine [out] + H2O [out] (EC 1.8.5; RXN-17652; location: inner membrane (sensu Gram-negative Bacteria))
   enzyme: periplasmic protein-L-methionine-(S)-S-oxide reductase, encoded by msrP (b1971) + msrQ (b1972); cofactors: MoO2-molybdopterin cofactor; evidence: experimental, PMID 26641313
- an electron-transfer-related quinol + a protein-L-methionine-(R)-S-oxide [out] => an electron-transfer-related quinone + a [protein]-L-methionine [out] + H2O [out] (EC 1.8.5; RXN-17663; location: inner membrane (sensu Gram-negative Bacteria))
   enzyme: periplasmic protein-L-methionine-(R)-S-oxide reductase, encoded by msrP (b1971) + msrQ (b1972); cofactors: MoO2-molybdopterin cofactor; evidence: experimental, PMID 26641313
- 2 glutathione + a protein with oxidized disulfide bonds => glutathione disulfide + a protein with reduced sulfide groups (EC 1.8.4.2; PRODISULFREDUCT-RXN)
   enzyme: glutathione:protein disulfide reductase, encoded by grxB (b1064); Km glutathione 1800 µM; kcat glutathione 554 /s; evidence: experimental, PMID 9111025
   enzyme: protein-disulfide reductase (glutathione), encoded by grxA (b0849); Km glutathione 3000 µM, phosphoadenosine phosphosulfate reductase 14.9 µM, ribonucleoside-diphosphate reductase 1 0.17 µM; kcat glutathione 115 /s; evidence: experimental, PMID 9497290, 15814611, 17305371, 10075658, 29675162, 9111025. Note: Early experiments were performed with glutaredoxin purified from E. coli B, e.g. [PMID 34620].
   enzyme: glutaredoxin, encoded by grxC (b3610); evidence: experimental, PMID 7937896, 9111025
- 2 glutathione + S-sulfo-L-cysteine => glutathione disulfide + L-cysteine + sulfite + H+ (EC 1.8.4.2; RXN-19629)
   enzyme: S-sulfo-L-cysteine reductase, encoded by grxA (b0849); evidence: experimental, PMID 22607201
